Data on one enzyme class from the literature (BRENDA) (part 1 of 8)

Bosma, H.J.; de Kok, A.; Westphal, A.H.; Veeger, C. The composition of the pyruvate dehydrogenase complex from Azotobacter vinelandii. Does a unifying model exist for the complexes from gram-negative bacteria? (1984), Eur. J. Biochem., 142, 541-549.
Organisms: Azotobacter vinelandii
Substrates and products: dihydrolipoamide + NAD+ -> lipoamide + NADH
Cofactors: NAD+
Subunits: dimer (2 * 56000, SDS-PAGE)
Molecular weight: 56000 Da (2 * 56000, SDS-PAGE); 100000 Da (equilibrium sedimentation)
Purification: from pyruvate dehydrogenase complex

Hodgson, J.A.; Lowe, P.N.; Perham, R.N. Wild-type and mutant forms of the pyruvate dehydrogenase multienzyme complex from Bacillus subtilis (1983), Biochem. J., 211, 463-472.
Organisms: Bacillus subtilis
Substrates and products: dihydrolipoamide + NAD+ -> lipoamide + NADH
Cofactors: NAD+
Specific activity: 125 µmol/min/mg
Subunits: dimer (2 * 55000, SDS-PAGE)
Molecular weight: 55000 Da (2 * 55000, SDS-PAGE); 110000 Da (gel filtration)
Stability: stable to trypsin treatment
Storage: -20°C, stable for several months
Purification: from pyruvate dehydrogenase complex

Seckler, R.; Binder, R.; Bisswanger, H. Purification and properties of the pyruvate dehydrogenase complex from Salmonella typhimurium and formation of hybrids with the enzyme complex from Escherichia coli (1982), Biochim. Biophys. Acta, 705, 210-217.
Organisms: Salmonella enterica subsp. enterica serovar Typhimurium
Substrates and products: dihydrolipoamide + NAD+ -> lipoamide + NADH
Cofactors: NAD+
Subunits: x * 56000, SDS-PAGE
Molecular weight: 56000 Da (x * 56000, SDS-PAGE)
Purification: from pyruvate dehydrogenase complex

Reed, L.J.; Willms, C.R. Purification and resolution of the pyruvate dehydrogenase complex (Escherichia coli) (1966), Methods Enzymol., 9, 247-265.
Organisms: Escherichia coli
Substrates and products: dihydrolipoamide + NAD+ -> lipoamide + NADH
Cofactors: FAD (2 molecules of FAD per molecule of enzyme); NAD+
Inhibitors (-): arsenite (in presence of NADH, inhibition is reversed by dithiols and less effectively by monothiols); Cd2+ (in presence of NADH, inhibition is reversed by dithiols and less effectively by monothiols)

Sokatch, J.R. Purification of branched-chain keto acid dehydrogenase and lipoamide dehydrogenase-valine from Pseudomonas (1988), Methods Enzymol., 166, 342-350.
Organisms: Pseudomonas aeruginosa, Pseudomonas putida, Pseudomonas putida PpG2
Substrates and products: dihydrolipoamide + NAD+ -> lipoamide + NADH [Pseudomonas aeruginosa, Pseudomonas putida, Pseudomonas putida PpG2]
Cofactors: NAD+ [Pseudomonas aeruginosa, Pseudomonas putida]
Specific activity: 68 µmol/min/mg [Pseudomonas putida]

Ono, K.; Hakozaki, M.; Kimura, A.; Kochi, H. Purification, resolution, and reconstitution of rat liver branched-chain alpha-keto acid dehydrogenase complex (1987), J. Biochem., 101, 19-27.
Organisms: Rattus norvegicus
Substrates and products: dihydrolipoamide + NAD+ -> lipoamide + NADH
Cofactors: NAD+
Specific activity: 133 µmol/min/mg
Localisation: mitochondrion
Source tissue: liver
Purification: dissociation of the lipoamide dehydrogenase component from the branched-chain alpha-keto acid dehydrogenase complex during purification

Sundquist, A.R.; Fahey, R.C. The novel disulfide reductase bis-gamma-glutamylcystine reductase and dihydrolipoamide dehydrogenase from Halobacterium halobium: Purification by immobilized-metal-ion affinity chromatography and properties of the enzymes (1988), J. Bacteriol., 170, 3459-3467.
Organisms: Halobacterium salinarum
Substrates and products: dihydrolipoamide + NAD+ -> lipoamide + NADH; lipoamide + NADH -> dihydrolipoamide + NAD+; lipoic acid + NADH -> dihydrolipoic acid + NAD+
Cofactors: NAD+; NADH (highly specific for)
KM: 6.2 mM for NADH (reaction with lipoic acid); 84 mM for NADH (reaction with lipoamide)
Subunits: dimer (2 * 60000, SDS-PAGE)
Molecular weight: 60000 Da (2 * 60000, SDS-PAGE)

Lohrer, H.; Krauth-Siegel, R.L. Purification and characterization of lipoamide dehydrogenase from Trypanosoma cruzi (1990), Eur. J. Biochem., 194, 863-869.
Organisms: Trypanosoma cruzi
Substrates and products: dihydrolipoamide + NAD+ -> lipoamide + NADH
Cofactors: FAD; NAD+
Inhibitors (-): 1,3-bis(2-chloroethyl)-1-nitrourea (after reduction of the oxidized form of enzyme to the two-electron-reduced state)
KM: 0.023 mM for NADH; 5 mM for Lipoamide
Source tissue: epimastigote
Subunits: dimer (2 * 55000, SDS-PAGE)
Molecular weight: 55000 Da (2 * 55000, SDS-PAGE)

Borges, A.; Hawkins, C.F.; Packman, L.C.; Perham, R.N. Cloning and sequence analysis of the genes encoding the dihydrolipoamide acetyltransferase and dihydrolipoamide dehydrogenase components of the pyruvate dehydrogenase multienzyme complex of Bacillus stearothermophilus (1990), Eur. J. Biochem., 194, 95-102.
Organisms: Geobacillus stearothermophilus
Substrates and products: dihydrolipoamide + NAD+ -> lipoamide + NADH
Cofactors: NAD+
Cloning: dihydrolipoamide dehydrogenase component of the pyruvate dehydrogenase multienzyme complex, expression in Escherichia coli

Dietrichs, D.; Andreesen, J.R. Purification and comparative studies of dihydrolipoamide dehydrogenases from the anaerobic, glycine-utilizing bacteria Peptostreptococcus glycinophilus, Clostridium cylindrosporum, and Clostridium sporogenes (1990), J. Bacteriol., 172, 243-251.
Organisms: Clostridium cylindrosporum, Peptostreptococcus glycinophilus
Substrates and products: dihydrolipoamide + NAD+ -> lipoamide + NADH [Clostridium cylindrosporum, Peptostreptococcus glycinophilus]; dihydrolipoamide + NADP+ <=> lipoamide + NADPH [Clostridium cylindrosporum]
Cofactors: FAD (contains 1 FAD per subunit) [Clostridium cylindrosporum, Peptostreptococcus glycinophilus]; NAD+ [Clostridium cylindrosporum]; NAD+ (highly specific for) [Peptostreptococcus glycinophilus]; NADP+ [Clostridium cylindrosporum]; NADP+ (no activity) [Peptostreptococcus glycinophilus]; NADPH [Clostridium cylindrosporum]; NADPH (no activity) [Peptostreptococcus glycinophilus]
KM: 0.047 mM for NADH [Peptostreptococcus glycinophilus]; 0.2 mM for NAD+ [Clostridium cylindrosporum]; 0.25 mM for NAD+ [Peptostreptococcus glycinophilus]; 0.27 mM for NADH [Clostridium cylindrosporum]; 0.5 mM for NAD+ [Clostridium cylindrosporum]; 0.83 mM for NADP+ [Clostridium cylindrosporum]
Specific activity: 214 µmol/min/mg [Peptostreptococcus glycinophilus]; 483 µmol/min/mg [Clostridium cylindrosporum]
Subunits: dimer (2 * 53000, SDS-PAGE) [Peptostreptococcus glycinophilus]; dimer (2 * 52000, SDS-PAGE) [Clostridium cylindrosporum]
Molecular weight: 52000 Da (2 * 52000, SDS-PAGE) [Clostridium cylindrosporum]; 53000 Da (2 * 53000, SDS-PAGE) [Peptostreptococcus glycinophilus]; 105000 Da (gel filtration) [Clostridium cylindrosporum, Peptostreptococcus glycinophilus]
pH optimum: 7 (reaction with NAD(P)H and lipoamide) [Clostridium cylindrosporum, Peptostreptococcus glycinophilus]; 9 (reaction with NAD(P)+ and dihydrolipoamide) [Clostridium cylindrosporum, Peptostreptococcus glycinophilus]
Storage: -20°C, 6 months, about 10% loss of activity [Peptostreptococcus glycinophilus]; -20°C, 6 months, about 60% loss of activity [Clostridium cylindrosporum]

Jackman, S.A.; Hough, D.W.; Danson, M.J.; Stevenson, K.J.; Opperdoes, F.R. Subcellular localisation of dihydrolipoamide dehydrogenase and detection of lipoic acid in bloodstream forms of Trypanosoma brucei (1990), Eur. J. Biochem., 193, 91-95.
Organisms: Trypanosoma brucei
Substrates and products: dihydrolipoamide + NAD+ -> lipoamide + NADH
Cofactors: NAD+
Localisation: plasma membrane (cytoplasmic surface of plasma membrane)
Source tissue: bloodstream form

Richarme, G. Purification of a new dihydrolipoamide dehydrogenase from Escherichia coli (1989), J. Bacteriol., 171, 6580-6585.
Organisms: Escherichia coli
Natural substrates and products: the most important function of dehydrolipoamide dehydrogenase as a component of the pyruvate dehydrogenase and the 2-oxoglutarate dehydrogenase complex is the implication in the oxidative decarboxylation of pyruvate and 2-oxoglutarate
Substrates and products: dihydrolipoamide + NAD+ -> lipoamide + NADH
Cofactors: NAD+
KM: 0.025 mM for dihydrolipoamide; 0.15 mM for NAD+
Specific activity: 20 µmol/min/mg
Localisation: cytoplasm
Subunits: dimer (x * 46000, SDS-PAGE)
Molecular weight: 46000 Da (x * 46000, SDS-PAGE); 88000 Da (gel filtration)

Perham, R.N.; Lowe, P.N. Isolation and properties of the branched-chain 2-keto acid and pyruvate dehydrogenase multienzyme complex from Bacillus subtilis (1988), Methods Enzymol., 166, 330-342.
Organisms: Bacillus subtilis
Substrates and products: dihydrolipoamide + NAD+ -> lipoamide + NADH
Cofactors: NAD+

Toyoda, T.; Kobayashi, R.; Sekiguchi, T.; Koike, K.; Koike, M.; Takenaka, A. Crystallization and preliminary X-ray analysis of pig E3, lipoamide dehydrogenase (1998), Acta Crystallogr. Sect. D, 54, 982-985.
Organisms: Peptoclostridium acidaminophilum, Sus scrofa
Substrates and products: dihydrolipoamide + NAD+ -> lipoamide + NADH [Sus scrofa, Peptoclostridium acidaminophilum]
Cofactors: NAD+ [Sus scrofa, Peptoclostridium acidaminophilum]
Crystal structure: crystallized by hanging-drop vapor-diffusion method [Sus scrofa]

Toyoda, T.; Suzuki, K.; Sekiguchi, T.; Reed, L.J.; Takenaka, A. Crystal structure of eucaryotic E3, lipoamide dehydrogenase from yeast (1998), J. Biochem., 123, 668-674.
Organisms: Saccharomyces cerevisiae
Substrates and products: dihydrolipoamide + NAD+ -> lipoamide + NADH
Cofactors: NAD+
Subunits: dihydrolipoamide dehydrogenase E3 is directly bound to the core protein E2 of the 2-oxoglutarate dehydrogenase complex, wheras it is bound to the pyruvate dehydrogenase complex through a protein X

Carothers, D.J.; Pons, G.; Patel, M.S. Dihydrolipoamide dehydrogenase: functional similarities and divergent evolution of the pyridine nucleotide-disulfide oxidoreductases (1989), Arch. Biochem. Biophys., 268, 409-425.
Organisms: Ascaris suum, Azotobacter vinelandii, Bacillus subtilis, Geobacillus stearothermophilus, Halobacterium salinarum, Pisum sativum, Pseudomonas aeruginosa, Pseudomonas putida, Rattus norvegicus, Saccharomyces cerevisiae, Saccharomyces pastorianus, Sus scrofa, Bos taurus, Homo sapiens, Escherichia coli
Natural substrates and products: the enzyme is a component of the three 2-oxoacid dehydrogenase complexes oxidizing pyruvate, 2-oxoglutarate, and the branched-chain 2-oxo acids [Saccharomyces pastorianus, Bacillus subtilis, Escherichia coli, Homo sapiens, Rattus norvegicus, Sus scrofa, Saccharomyces cerevisiae, Bos taurus, Geobacillus stearothermophilus, Pisum sativum, Pseudomonas aeruginosa, Pseudomonas putida, Halobacterium salinarum, Ascaris suum, Azotobacter vinelandii]
Substrates and products: dihydrolipoamide + NAD+ -> lipoamide + NADH [Saccharomyces pastorianus, Bacillus subtilis, Escherichia coli, Homo sapiens, Rattus norvegicus, Sus scrofa, Saccharomyces cerevisiae, Bos taurus, Geobacillus stearothermophilus, Pisum sativum, Pseudomonas aeruginosa, Pseudomonas putida, Halobacterium salinarum, Ascaris suum, Azotobacter vinelandii]
Cofactors: NAD+ [Saccharomyces pastorianus, Bacillus subtilis, Escherichia coli, Homo sapiens, Rattus norvegicus, Sus scrofa, Saccharomyces cerevisiae, Bos taurus, Geobacillus stearothermophilus, Pisum sativum, Pseudomonas aeruginosa, Pseudomonas putida, Halobacterium salinarum, Ascaris suum, Azotobacter vinelandii]
Source tissue: brain [Rattus norvegicus, Sus scrofa]; heart [Sus scrofa, Bos taurus]; kidney [Bos taurus]; leaf [Pisum sativum]; liver [Homo sapiens, Rattus norvegicus]; muscle [Ascaris suum]
Subunits: x * 54000, SDS-PAGE [Geobacillus stearothermophilus, Ascaris suum]; x * 56000, SDS-PAGE [Rattus norvegicus, Azotobacter vinelandii]; x * 55000, SDS-PAGE [Bos taurus]; x * 58000, SDS-PAGE [Halobacterium salinarum]; x * 59000, SDS-PAGE [Pisum sativum]; x * 58000, enzyme from heart, SDS-PAGE [Rattus norvegicus]; x * 56000, enzyme from liver enzyme [Rattus norvegicus]; x * 49690, calculation from nucleotide sequence [Sus scrofa]; x * 51274, calculation from nucleotide sequence [Escherichia coli]
Molecular weight: 49690 Da (x * 49690, calculation from nucleotide sequence) [Sus scrofa]; 51274 Da (x * 51274, calculation from nucleotide sequence) [Escherichia coli]; 54000 Da (x * 54000, SDS-PAGE) [Geobacillus stearothermophilus, Ascaris suum]; 55000 Da (x * 55000, SDS-PAGE) [Bos taurus]; 56000 Da (x * 56000, SDS-PAGE) [Rattus norvegicus, Azotobacter vinelandii]; 56000 Da (x * 56000, enzyme from liver enzyme) [Rattus norvegicus]; 58000 Da (x * 58000, SDS-PAGE) [Halobacterium salinarum]; 58000 Da (x * 58000, enzyme from heart, SDS-PAGE) [Rattus norvegicus]; 59000 Da (x * 59000, SDS-PAGE) [Pisum sativum]

Mattevi, A.; Obmolova, G.; Kalk, K.H.; van Berkel, W.J.; Hol, W.G. Three-dimensional structure of lipoamide dehydrogenase from Pseudomonas fluorescens at 2.8 A resolution. Analysis of redox and thermostability properties (1993), J. Mol. Biol., 230, 1200-1215.
Organisms: Azotobacter vinelandii, Pseudomonas fluorescens
Substrates and products: dihydrolipoamide + NAD+ -> lipoamide + NADH [Pseudomonas fluorescens, Azotobacter vinelandii]
Cofactors: NAD+ [Pseudomonas fluorescens, Azotobacter vinelandii]
Thermal stability: 86 °C (melting temperature) [Pseudomonas fluorescens]
Crystal structure: best results obtained by vapour diffusion method, three-dimensional structure at 2.8 A resolution [Pseudomonas fluorescens]

Smith, L.D.; Bungard, S.J.; Danson, M.J.; Hough, D.W. Dihydrolipoamide dehydrogenase from the Thermoacidophilic archaebacterium Thermoplasma acidophilum (1987), Biochem. Soc. Trans., 15, 1097.
Organisms: Thermoplasma acidophilum
Natural substrates and products: the enzyme fulfills its function in the pyruvate, 2-oxoglutarate and branched-chain 2-oxoacid dehydrogenase complexes and in the glycine cleavage system
Substrates and products: dihydrolipoamide + NAD+ -> lipoamide + NADH (alternate oxidation and reduction of an intrachain disulfide bond)
Cofactors: NAD+
Inhibitors (-): p-Aminophenyldichloroarsine (inactivated only in presence of NADH and dihydrolipoamide, no significant loss of activity in absence of NADH and dihydrolipoamide)
KM: 0.52 mM for NAD+; 0.83 mM for dihydrolipoamide
Specific activity: 0.012 µmol/min/mg
Molecular weight: 118000 Da (gel filtration)

Roy, D.J.; Dawes, I.W. Cloning and characterization of the gene encoding lipoamide dehydrogenase in Saccharomyces cerevisiae (1987), J. Gen. Microbiol., 133, 925-933.
Organisms: Haloferax volcanii, Saccharomyces cerevisiae
Substrates and products: dihydrolipoamide + NAD+ -> lipoamide + NADH [Saccharomyces cerevisiae, Haloferax volcanii]
Cofactors: NAD+ [Saccharomyces cerevisiae, Haloferax volcanii]

Danson, M.J.; Conroy, K.; McQuattie, A.; Stevenson, K.J. Dihydrolipoamide dehydrogenase from Trypanosoma brucei. Characterization and cellular location (1987), Biochem. J., 243, 661-665.
Organisms: Trypanosoma cruzi
Substrates and products: dihydrolipoamide + NAD+ -> lipoamide + NADH
Cofactors: NAD+
Inhibitors (-): p-Aminophenyldichloroarsine (in presence of NADH)
KM: 0.13 mM for dihydrolipoamide; 0.28 mM for NAD+
Specific activity: 0.229 µmol/min/mg
Localisation: plasma membrane
Source tissue: bloodstream form

Danson, M.J.; McQuattie, A.; Stevenson, K.J. Dihydrolipoamide dehydrogenase from halophilic archaebacteria: purification and properties of the enzyme from Halobacterium halobium (1986), Biochemistry, 25, 3880-3884.
Organisms: Halobacterium salinarum
Reaction and mechanism: protein N6-(dihydrolipoyl)lysine + NAD+ = protein N6-(lipoyl)lysine + NADH + H+ (involvement of a reversibly reducible disulfide bond in catalytic mechanism)
Substrates and products: dihydrolipoamide + NAD+ -> lipoamide + NADH
Cofactors: flavin; NAD+
Metals and ions: NaCl (completely inactive in absence of NaCl)
Inhibitors (-): p-Aminophenyldichloroarsine
Specific activity: 35 µmol/min/mg
Subunits: dimer (2 * 58000, SDS-PAGE)
Molecular weight: 58000 Da (2 * 58000, SDS-PAGE)

Delaney, R.; Burns, G.; Sokatch, J.R. Relationship of lipoamide dehydrogenases from Pseudomonas putida to other FAD-linked dehydrogenases (1984), FEBS Lett., 168, 265-270.
Organisms: Pseudomonas putida
Natural substrates and products: LPD-Val is specifically required as the lipoamide dehydrogenase of branched-chain keto acid dehydrogenase, LPD-Glc fulfills all other requirements for lipoamide dehydrogenase
Substrates and products: dihydrolipoamide + NAD+ -> lipoamide + NADH
Cofactors: FAD (contains 1 FAD per subunit); NAD+
Molecular weight: 115000 Da (LPD-Val, gel filtration); 125000 Da (LPD-Glc, gel filtration)

Danson, M.J.; Eisenthal, R.; Hall, S.; Kessell, S.R.; Williams, D.L. Dihydrolipoamide dehydrogenase from halophilic archaebacteria (1984), Biochem. J., 218, 811-818.
Organisms: Halobacterium salinarum, Haloferax volcanii, Natronobacterium gregoryi, Natronococcus occultus, Natronomonas pharaonis
Substrates and products: dihydrolipoamide + NAD+ -> lipoamide + NADH [Halobacterium salinarum, Haloferax volcanii, Natronomonas pharaonis, Natronobacterium gregoryi, Natronococcus occultus]
Cofactors: NAD+ [Halobacterium salinarum, Haloferax volcanii, Natronomonas pharaonis, Natronobacterium gregoryi, Natronococcus occultus]; NADH (highly specific for) [Halobacterium salinarum, Natronomonas pharaonis, Natronococcus occultus]; NADP+ (no activity) [Natronomonas pharaonis, Natronobacterium gregoryi, Natronococcus occultus]
Inhibitors (-): iodoacetic acid (in presence of NADH or dihydrolipoamide) [Natronobacterium gregoryi]
KM: 0.017 mM for dihydrolipoamide [Natronobacterium gregoryi]; 1.1 mM for NAD+ [Natronobacterium gregoryi]
Molecular weight: 112000 Da (gel filtration) [Halobacterium salinarum, Natronomonas pharaonis]; 119000 Da (gel filtration) [Haloferax volcanii, Natronobacterium gregoryi]; 120000 Da (gel filtration) [Natronococcus occultus]
Thermal stability: 95 °C (15 min, in presence of 4 M NaCl, enzyme in crude extract, stable) [Halobacterium salinarum, Natronomonas pharaonis, Natronobacterium gregoryi, Natronococcus occultus]; 100 °C (inactivated by boiling, enzyme in crude extract) [Halobacterium salinarum, Natronomonas pharaonis, Natronobacterium gregoryi, Natronococcus occultus]

Tsai, C.S.; Wand, A.J.; Templeton, D.M.; Weiss, P.M. Multifunctionality of lipoamide dehydrogenase promotion of electron transferase reaction (1983), Arch. Biochem. Biophys., 225, 554-561.
Organisms: Sus scrofa
Substrates and products: 2 ferricyanide + NADH -> 2 ferrocyanide + NAD+ + H+; dihydrolipoamide + NAD+ -> lipoamide + NADH
Cofactors: NAD+; NADH
Source tissue: heart

Heinrich, P.; Ronft, H.; Schartau, W.; Kresze, G.B. Lipoamide dehydrogenase from bakers yeast. Improved purification and some molecular, kinetic, and immunochemical properties (1983), Hoppe-Seyler's Z. Physiol. Chem., 364, 41-50.
Organisms: Saccharomyces cerevisiae
Substrates and products: dihydrolipoamide + NAD+ -> lipoamide + NADH; hexacyanoferrate + NADH -> ? + NAD+; iodonitrotetrazolium + NADH -> ? + NAD+
Cofactors: FAD (contains 1 FAD per subunit); NAD+; NADH
Inhibitors (-): NADH (competitive with respect to NAD+)
Ki: 0.031 mM for NADH
KM: 0.15 mM for NAD+; 0.48 mM for dihydrolipoamide
Specific activity: 843 µmol/min/mg
Subunits: dimer (2 * 56000, SDS-PAGE)
Molecular weight: 56000 Da (2 * 56000, SDS-PAGE); 117000 Da (gel filtration)
pH optimum: 8.5
Stability: trypsin or papain, treatment with 0.019 mg/ml protease

Matuda, S.; Saheki, T. Intracellular distribution and biosynthesis of lipoamide dehydrogenase in rat liver (1982), J. Biochem., 91, 553-561.
Organisms: Rattus norvegicus
Substrates and products: dihydrolipoamide + NAD+ -> lipoamide + NADH
Cofactors: FAD (contains 1 FAD per subunit); NAD+
Specific activity: 25 µmol/min/mg
Localisation: cytosol (activity is about one-tenth of that in mitochondria); mitochondrion; synthesized predominantly on free ribosomes and translocated into mitochondria
Source tissue: liver
Subunits: x * 56000, SDS-PAGE
Molecular weight: 56000 Da (x * 56000, SDS-PAGE); 98000 Da (gel filtration)

Adamson, S.R.; Stevenson, K.J. Inhibition of pyruvate dehydrogenase multienzyme complex from Escherichia coli with a bifunctional arsenoxide: selective inactivation of lipoamide dehydrogenase (1981), Biochemistry, 20, 3420-3424.
Organisms: Escherichia coli
Substrates and products: dihydrolipoamide + NAD+ -> lipoamide + NADH
Cofactors: NAD+
Inhibitors (-): p-[(bromoacetyl)-amino]phenyl arsenoxide (irreversible active site directed inactivation)

Schmincke-Ott, E.; Bisswanger, H. Dihydrolipoamide dehydrogenase component of the pyruvate dehydrogenase complex from Escherichia coli K12. Comparative characterization of the free and the complex-bound component (1981), Eur. J. Biochem., 114, 413-420.
Organisms: Escherichia coli
Reaction and mechanism: protein N6-(dihydrolipoyl)lysine + NAD+ = protein N6-(lipoyl)lysine + NADH + H+ (ping-pong mechanism)
Substrates and products: dihydrolipoamide + NAD+ -> lipoamide + NADH
Cofactors: FAD; NAD+
Inhibitors (-): NADH
Ki: 0.009 mM for NADH (free dihydrolipoamide dehydrogenase); 0.016 mM for NADH (complex-bound dihydrolipoamide dehydrogenase)
KM: 0.08 mM for dihydrolipoamide (complex-bound dihydrolipoamide dehydrogenase); 0.28 mM for dihydrolipoamide (free dihydrolipoamide dehydrogenase); 0.4 mM for NAD+ (complex-bound dihydrolipoamide dehydrogenase); 1.83 mM for NAD+ (free dihydrolipoamide dehydrogenase)
Subunits: dimer (2 * 56000, SDS-PAGE)
Molecular weight: 56000 Da (2 * 56000, SDS-PAGE)
pH optimum: 8
pH range: 6.5-8.5 (pH 6.5: about 40% of maximal activity, pH 8.5: about 50% of maximal activity)
Purification: from pyruvate dehydrogenase complex

Hopkins, N.; Williams, C.H., Jr. Characterization of lipoamide dehydrogenase from Escherichia coli lacking the redox active disulfide: C44S and C49S (1995), Biochemistry, 34, 11757-11765.
Organisms: Escherichia coli
Substrates and products: 2 ferricyanide + NADH -> 2 ferrocyanide + NAD+ + H+ (activity with wild-type enzyme and mutant enzymes C44S and C49S); dihydrolipoamide + NAD+ -> lipoamide + NADH (mutant enzymes C44S and C49S show minute activity); O2 + NADH -> ? (activity with wild-type enzyme and mutant enzymes C44S and C49S); oxidized 2,6-dichlorophenolindophenol + NADH -> ? + NAD+ (activity with wild-type enzyme and mutant enzymes C44S and C49S); thio-NAD+ + NADH -> thio-NADH + NAD+ (activity with wild-type enzyme and mutant enzymes C44S and C49S)
Cofactors: FAD (the fluorescence of FAD in oxidized wild-type enzyme is markedly temperature dependent, while the fluorescence of FAD in mutants C44S and C49S is independent of temperature); NAD+; NADH
Variants: C44S (0.003% of the activity of wild-type enzyme with NAD+ and dihydrolipoamide. Enzyme is capable to catalyze reactions with NADH as electron donor and ferricyanide, thio-NAD+, 2,6-dichlorophenol indophenol and O2 as electron acceptor. The fluorescence of FAD in oxidized wild-type enzyme is markedly temperature dependent, while the fluorescence of FAD in mutants C44S and C49S is independent of temperature); C49S (0.012% of the activity of wild-type enzyme with NAD+ and dihydrolipoamide. Enzyme is capable to catalyze reactions with NADH as electron donor and ferricyanide, thio-NAD+, 2,6-dichlorophenol indophenol and O2 as electron acceptor. The fluorescence of FAD in oxidized wild-type enzyme is markedly temperature dependent, while the fluorescence of FAD in mutants C44S and C49S is independent of temperature)

McKay, D.J.; Stevenson, K.J. Lipoamide dehydrogenase from Malbranchea pulchella: isolation and characterization (1979), Biochemistry, 18, 4702-4707.
Organisms: Malbranchea pulchella
Substrates and products: dihydrolipoamide + NAD+ -> lipoamide + NADH; diaphorase activity
Cofactors: FAD (contains one noncovalently bound FAD per subunit); NAD+
Source tissue: mycelium
Subunits: dimer (2 * 51000, SDS-PAGE)
Molecular weight: 51000 Da (2 * 51000, SDS-PAGE); 102000 Da (gel filtration)
pH optimum: 8.2
pH range: 5-10 (pH 5.0: about 10% of maximal activity, pH 7.0-7.5: 60-70% of maximal activity, pH 8.0-8.5: 90% of maximal activity, pH 10.0: 10% of maximal activity in carbonate buffer)
Thermal stability: 65 °C (170 min, 50% loss of activity); 70 °C (50 min, 50% loss of activity); 75 °C (50% loss of activity after 15 min, 50% loss of activity after 20 min in presence of NAD+, 50% loss of activity after less than 1 min in presence of dihydrolipoamide); 80 °C (6 min, 50% loss of activity)

Komuniecki, R.; Saz, H.J. Purification of lipoamide dehydrogenase from Ascaris muscle mitochondria and its relationship to NADH:NAD+ transhydrogenase activity (1979), Arch. Biochem. Biophys., 196, 239-247.
Organisms: Ascaris suum
Substrates and products: dihydrolipoamide + NAD+ -> lipoamide + NADH; dihydrolipoamide + NAD+ <=> lipoamide + NADH; NADH:NAD+ transhydrogenase activity; oxidized 2,6-dichlorophenolindophenol + NADH -> ? + NAD+; thio-NAD+ + NADH -> thio-NADH + NAD+
Cofactors: FAD (contains 1 FAD per subunit); NAD+; NADH
Inhibitors (-): NADH (competitive with respect to NAD+)
KM: 0.0085 mM for NADH (NADH:2,6-dichlorophenol indophenol reductase activity); 0.009 mM for NADH (NADH:NAD+ transhydrogenase activity); 0.01 mM for NADH (lipoamide dehydrogenase activity); 0.037 mM for NAD+
Specific activity: 90.2 µmol/min/mg
Localisation: mitochondrion
Source tissue: muscle
Subunits: dimer (2 * 54000, SDS-PAGE)
Molecular weight: 54000 Da (2 * 54000, SDS-PAGE); 105000 Da (gel filtration)
pH optimum: 6.4 (reduction of lipoamide); 7.4 (reduction of 2,6-dichlorophenol indophenol); 7.5 (reduction of thio-NAD+)
Storage: -20°C, stable for at least 6 months

Maeda-Yorita, K.; Russell, G.C.; Guest, J.R.; Massey, V.; Williams, C.H., Jr. Modulation of the Oxidation-Reduction Potential of the Flavin in Lipoamide Dehydrogenase from Escherichia coli by Alteration of a Nearby Charged Residue, K53R (1994), Biochemistry, 33, 6213-6220.
Organisms: Escherichia coli
Substrates and products: dihydrolipoamide + NAD+ -> lipoamide + NADH
Cofactors: NAD+
Variants: K53R (spectral and redox properties of FAD in the mutant enzyme as well as the interaction of the flavin with bound NAD+ are profoundly affected by the mutation, K53R does not catalyze either the dihydrolipoamide-NAD+ or the NADH-lipoamide reactions except at very low concentrations of reducing substrate. The absorbance spectrum in the visible and near-ultraviolet is little changed from that of wild-type enzyme, in contrast to wild-type enzyme the spectrum of K53R is sensitive to pH. Unlike the wild-type enzyme, the binding of beta-NAD+ to K53R alters the spectrum)

Williams, C.H. Flavin-containing dehydrogenases (1976), The Enzymes, 3rd Ed. (Boyer, P. D. , ed. ), 13, 89-173.
Organisms: Azotobacter agilis, Azotobacter vinelandii, Bacillus subtilis, Bos taurus, Brassica oleracea, Enterococcus faecalis, Escherichia coli B / ATCC 11303, Escherichia coli Crookes, Escherichia coli M191-6, Globisporangium ultimum, Homo sapiens, Leuconostoc mesenteroides, Mycobacterium tuberculosis, Neurospora crassa, Parvimonas micra, Phytophthora erythroseptica, Pichia kudriavzevii, Proteus vulgaris, Pseudomonas fluorescens, Rattus norvegicus, Saccharomyces cerevisiae, Serratia marcescens, Spinacia oleracea, Squalus acanthias, Sus scrofa, Escherichia coli
Substrates and products: dihydrolipoamide + NAD+ -> lipoamide + NADH [Bacillus subtilis, Escherichia coli, Homo sapiens, Rattus norvegicus, Sus scrofa, Saccharomyces cerevisiae, Bos taurus, Neurospora crassa, Spinacia oleracea, Pseudomonas fluorescens, Serratia marcescens, Enterococcus faecalis, Proteus vulgaris, Pichia kudriavzevii, Leuconostoc mesenteroides, Mycobacterium tuberculosis, Azotobacter vinelandii, Squalus acanthias, Brassica oleracea, Azotobacter agilis, Parvimonas micra, Globisporangium ultimum, Phytophthora erythroseptica, Escherichia coli B / ATCC 11303, Escherichia coli Crookes, Escherichia coli M191-6]
Cofactors: NAD+ [Bacillus subtilis, Escherichia coli, Homo sapiens, Rattus norvegicus, Sus scrofa, Saccharomyces cerevisiae, Bos taurus, Neurospora crassa, Spinacia oleracea, Pseudomonas fluorescens, Serratia marcescens, Enterococcus faecalis, Proteus vulgaris, Pichia kudriavzevii, Leuconostoc mesenteroides, Mycobacterium tuberculosis, Azotobacter vinelandii, Squalus acanthias, Brassica oleracea, Azotobacter agilis, Parvimonas micra, Globisporangium ultimum, Phytophthora erythroseptica]
Source tissue: brain [Sus scrofa]; flower [Brassica oleracea]; heart [Sus scrofa, Bos taurus]; kidney [Bos taurus]; leaf [Spinacia oleracea]; liver [Homo sapiens, Rattus norvegicus, Bos taurus, Squalus acanthias]

Enzyme: EC 1.8.1.4: dihydrolipoyl dehydrogenase.
Synonyms: CDS, CIP50, coronin-interacting protein, dehydrogenase, lipoamide, dehydrolipoate dehydrogenase, DHLDH, DHLipDH, diaphorase, dihydrolipoamide dehydrogenase, dihydrolipoamide dehydrogenase E3, dihydrolipoamide:NAD+ oxidoreductase, dihydrolipoic dehydrogenase, dihydrolipoyl dehydrogenase, DLD, DLDH, DLDH dehydrogenase, DLDH diaphorase, DLDH2, DT-diaphorase, E3, E3 component of 2-oxoglutarate dehydrogenase complex, E3 component of acetoin cleaving system, E3 component of alpha keto acid dehydrogenase complexes, E3 component of pyruvate and 2-oxoglutarate dehydrogenases complexes, E3 component of pyruvate complex, E3 lipoamide dehydrogenase, E3 protein component of 2-oxoacid dehydrogenase multienzyme complexes, E3 subunit of the alpha-ketoglutarate dehydrogenase complex, EC 1.6.4.3, Glycine cleavage system L protein, Glycine oxidation system L-factor, L-protein, LAD, LADH, LDH, LDP-Glc, LDP-Val, LipDH, lipoamide dehydrogenase, lipoamide dehydrogenase (NADH), lipoamide dehydrogenase C, lipoamide oxidoreductase (NADH), lipoamide reductase, lipoamide-dehydrogenase-valine, lipoate dehydrogenase, lipoic acid dehydrogenase, lipoyl dehydrogenase, LPD, LPD-GLC, LPD-VAL, LPD1, LPD2, LpdA, LpdC, More, NAD(P)H:lipoamide oxidoreductase, NADH dehydrogenase, NADH diaphorase, NADH:lipoamide oxidoreductase, nicotinamide adenine dinucleotide diaphorase, ORF-E3, pdhL, TAase, ubiquinone reductase
KEGG pathways: Amino sugar and nucleotide sugar metabolism; Aminobenzoate degradation; Biosynthesis of secondary metabolites; Chlorocyclohexane and chlorobenzene degradation; Glycine, serine and threonine metabolism; Glycolysis / Gluconeogenesis; Lysine degradation; Microbial metabolism in diverse environments; Propanoate metabolism; Pyruvate metabolism; Tryptophan metabolism; Valine, leucine and isoleucine degradation
MetaCyc pathways: 2,4,5-trichlorophenoxyacetate degradation; 2-amino-3-carboxymuconate semialdehyde degradation to glutaryl-CoA; 2-oxoglutarate decarboxylation to succinyl-CoA; 2-oxoisovalerate decarboxylation to isobutanoyl-CoA; 4-nitrophenol degradation II; Fe(II) oxidation; L-lysine degradation II (L-pipecolate pathway); L-lysine degradation XI; NAD(P)/NADPH interconversion; NADH to cytochrome bd oxidase electron transfer I; NADH to cytochrome bd oxidase electron transfer II; NADH to cytochrome bo oxidase electron transfer I; NADH to cytochrome bo oxidase electron transfer II; aerobic respiration I (cytochrome c); aerobic respiration II (cytochrome c) (yeast); aerobic respiration III (alternative oxidase pathway); glycine biosynthesis II; glycine cleavage; mitochondrial NADPH production (yeast); nitrate reduction VIIIb (dissimilatory); pyruvate decarboxylation to acetyl CoA I
BRENDA pathways: acetyl CoA biosynthesis; non-pathway related; oxidative phosphorylation
Bosma 1984, Protein: dihydrolipoamide dehydrogenase E3
Reed 1966, Protein: diyhdrolipoamide dehydrogenase component of the pyruvate dehydrogenase complex
Sokatch 1988, Names used: lipoamide-dehydrogenase-valine [Pseudomonas aeruginosa]; lipoamide-dehydrogenase-valine (is the specific E3 subunit for branched-chain keto acid dehydrogenase) [Pseudomonas putida]
Sundquist 1988, Names used: DLD
Borges 1990, Protein: dihydrolipoamide dehydrogenase component of the pyruvate dehydrogenase multienzyme complex
Toyoda 1998a, Protein: dihydrolipoamide dehydrogenase E3 [Sus scrofa]
Toyoda 1998b, Protein: dihydrolipoamide dehydrogenase E3
Carothers 1989, Protein: dihydrolipoamide dehydrogenase E3 [Ascaris suum, Azotobacter vinelandii, Bacillus subtilis, Geobacillus stearothermophilus, Halobacterium salinarum, Pisum sativum, Pseudomonas aeruginosa, Pseudomonas putida, Rattus norvegicus, Saccharomyces cerevisiae, Saccharomyces pastorianus, Sus scrofa]; K-12; dihydrolipoamide dehydrogenase E3 [Escherichia coli]
Carothers 1989, Names used: dihydrolipoamide dehydrogenase E3 (common component of the three 2-oxoacid dehydrogenase complexes oxidizing pyruvate, 2-oxoglutarate, and the branched-chain 2-oxo acids) [Saccharomyces pastorianus, Bacillus subtilis, Escherichia coli, Homo sapiens, Rattus norvegicus, Sus scrofa, Saccharomyces cerevisiae, Bos taurus, Geobacillus stearothermophilus, Pisum sativum, Pseudomonas aeruginosa, Pseudomonas putida, Halobacterium salinarum, Ascaris suum, Azotobacter vinelandii]
Delaney 1984, Protein: two lipoamide dehydrogenases: LPD-glc and LPD-val
Schmincke-Ott 1981, Protein: K-12; diyhdrolipoamide dehydrogenase component of the pyruvate dehydrogenase complex
Williams 1976, Protein: K-12 [Escherichia coli]